naproxen-n-butyl nitrate
Rattus norvegicus, Comparative Toxicogenomics Database, MeSH C111751

Effects on cell and tissue processes:
- naproxen-n-butyl nitrate results in decreased regulation of blood pressure, in Blood Vessels (PMID 9566780)
